(3beta,9beta)-4alpha-demethyl-4alpha-formyl-9,19-cyclolanost-3-ol (cpd46806) in ModelSEED biochemistry

formula C30H50O2, charge 0, mass 442.724; SMILES CC(C)CCC[C@@H](C)[C@H]1CC[C@@]2(C)[C@@H]3CC[C@H]4[C@](C)(C=O)[C@@H](O)CC[C@@]45C[C@@]35CC[C@]12C; InChIKey XEGWDDJDOFYUBF-BPYUMQNDSA-N

MetaCyc CPD-22762

Formed in:
- O2 + 2 H+ + 2 FERROCYTOCHROME-B5 + (3beta,9beta)-4alpha-demethyl-4alpha-methylhydroxy-9,19-cyclolanost-3-ol <=> 2 H2O + 2 FERRICYTOCHROME-B5 + (3beta,9beta)-4alpha-demethyl-4alpha-formyl-9,19-cyclolanost-3-ol (rxn60599)
Consumed in:
- O2 + H+ + 2 FERROCYTOCHROME-B5 + (3beta,9beta)-4alpha-demethyl-4alpha-formyl-9,19-cyclolanost-3-ol <=> H2O + 2 FERRICYTOCHROME-B5 + (3beta,9beta)-4alpha-demethyl-4alpha-carboxy-9,19-cyclolanost-3-ol (rxn58384)